Biosynthesis of various antibiotics in Rothia mucilaginosa ATCC 25296
Subsystem of iRM23NL: Genome-scale metabolic model of Rothia mucilaginosa DSM20746 (BioModels MODEL2310240001), a genome-scale metabolic model of Rothia mucilaginosa ATCC 25296. It holds 1 reaction and 1 gene.

1. Serine O-acetyltransferase (SERAT), EC 2.3.1.30
   Acetyl-CoA + L-Serine -> O-Acetyl-L-serine + CoA  (cytosol)
   Genes: epsC [ROTMU0001_RS00180]